pllp (ZFIN:ZDB-GENE-050419-195)
Organism: Danio rerio
Type: Gene Ontology causal activity model

Annotated activities:
- pllp acts causally upstream of or within digestive tract morphogenesis [PMID 25706235]
- pllp acts causally upstream of or within regulation of endocytosis [PMID 25706235]